Relations between molecules in a Homo sapiens pathway from KEGG.
Pathway Commons derived these pairs by rule from the database's reactions. Any PMIDs belong to those reactions, and may not test the pair.

AGXT catalyses a step that precedes the step catalysed by ALAS1, ALAS2 [PMID 2095458, 6783036]; AMT, AOC2, AOC3, CBS, DLD, MAOA, MAOB, PIPOX, PSAT1, PSPH, SARDH, SRR; DAO [PMID 1703535, 2363689, 3416563, 12899834, 15802217, 16616139 and 1 more]; GATM [PMID 3800397, 6783036]; GCAT, GNMT [PMID 6783036]; SHMT1 [PMID 6783036, 8505317].
Each of ALAS1, ALAS2 catalyses a step that precedes the step catalysed by AGXT, DAO, GATM, GNMT, PIPOX, SARDH; DLD [PMID 1429740, 1542694, 1939222, 2095458, 2188967, 2263504 and 19 more]; GCAT [PMID 1939222, 2263504, 3536927, 10712613, 16121195].
AMT catalyses a step that precedes the step catalysed by AGXT, AOC2, AOC3, DAO, DLD, GATM, GNMT, MAOA, MAOB, PIPOX, SARDH, SHMT1; ALAS1, ALAS2 [PMID 2263504, 15355973]; GCAT [PMID 2263504, 10712613, 15355973].
AOC2 catalyses a step that precedes the step catalysed by AGXT, AMT, DAO, DLD, PIPOX, SARDH, SHMT1; AOC3 [PMID 8920635, 9131641, 9653080, 11136547, 14715500, 15035803].
AOC3 catalyses a step that precedes the step catalysed by AGXT, AMT, AOC2, DAO, DLD, MAOA, PIPOX, SARDH, SHMT1; MAOB [PMID 8920635, 9653080, 10344773, 12072962, 15035803].
CBS catalyses a step that precedes the step catalysed by AGXT [PMID 6783036, 19531479]; CTH [PMID 681363, 6456763, 10052942, 10212249, 11524006, 19261609 and 1 more]; PSPH; SRR [PMID 11054547, 19531479].
CHDH catalyses a step that precedes the step catalysed by ALDH7A1 [PMID 12951056, 14429690, 20207735, 23906661].
CTH catalyses a step that precedes the step catalysed by AGXT [PMID 6783036, 19261609, 23600844]; AMT, AOC2, AOC3, DAO, MAOA, MAOB; DLD [PMID 3718468, 10212249, 19261609, 23600844]; SHMT1 [PMID 9753690, 10212249, 19261609].
DAO catalyses a step that precedes the step catalysed by AGXT [PMID 1703535, 2363689, 3416563, 9153402, 9783918, 10960483 and 4 more]; ALAS1, ALAS2, AMT, AOC2, AOC3, DLD, GATM, GCAT, GNMT, MAOA, MAOB, PIPOX, SARDH, SHMT1.
DLD catalyses a step that precedes the step catalysed by AGXT, AMT, DAO, GATM, GNMT, PIPOX, PSAT1, SARDH, SHMT1; ALAS1, ALAS2 [PMID 1542694, 1939222, 2263504, 8076640, 15355973, 16121195 and 2 more]; GCAT [PMID 1542694, 2263504, 10712613, 12372595, 15355973, 16436377].
GAMT catalyses a step that precedes the step catalysed by GATM [PMID 2001229, 8547310]; GNMT [PMID 2001229, 10843803, 11810299].
GATM catalyses a step that precedes the step catalysed by AGXT, ALAS1, ALAS2, DAO, GCAT, PIPOX, SARDH; GAMT [PMID 2001229, 3800397, 8547310, 8651275]; GNMT [PMID 8547310, 10843803, 11810299].
GCAT catalyses a step that precedes the step catalysed by AGXT, DAO, GATM, GNMT, PIPOX, SARDH; ALAS1, ALAS2 [PMID 1939222, 2263504, 3536927, 10712613, 16121195]; DLD [PMID 1429740, 1542694, 2263504, 2365818, 2914958, 3718468 and 5 more].
GNMT catalyses a step that precedes the step catalysed by AGXT, ALAS1, ALAS2, DAO, GATM, GCAT, SARDH; GAMT [PMID 2001229, 10843803, 11810299]; PIPOX [PMID 10642506].
MAOA catalyses a step that precedes the step catalysed by AGXT, AMT, DAO, DLD, PIPOX, SARDH, SHMT1; AOC3 [PMID 8920635, 9131641, 9653080, 11136547, 11812236, 14715500 and 1 more].
MAOB catalyses a step that precedes the step catalysed by AGXT, AMT, DAO, DLD, PIPOX, SARDH, SHMT1; AOC3 [PMID 8920635, 9131641, 9653080, 11136547, 14715500, 15035803 and 1 more].
PHGDH catalyses a step that precedes the step catalysed by PSAT1 [PMID 10713460, 11751922, 12633500, 19235232].
PIPOX catalyses a step that precedes the step catalysed by AGXT, AOC2, AOC3, DAO, MAOA, MAOB, SARDH; ALAS1, ALAS2 [PMID 2095458, 2263504, 10444331, 10642506]; GATM [PMID 3800397, 10642506]; GCAT [PMID 2263504, 10444331, 10642506, 10712613]; GNMT [PMID 10642506].
PSAT1 catalyses a step that precedes the step catalysed by AGXT, DLD, PHGDH; PSPH [PMID 9188776, 9573387, 12213811, 12633500].
PSPH catalyses a step that precedes the step catalysed by AGXT [PMID 6783036, 9188776, 12213811]; CBS [PMID 681363, 6456763, 9188776, 10052942, 11524006, 12213811 and 1 more]; PSAT1; SRR [PMID 9188776, 11054547, 12213811, 12393813, 15193426, 15536068 and 2 more].
SARDH catalyses a step that precedes the step catalysed by AGXT, AOC2, AOC3, DAO, GATM, GNMT, MAOA, MAOB, PIPOX; ALAS1, ALAS2 [PMID 1939222, 2263504, 10444331, 16121195, 22825317]; GCAT [PMID 2263504, 10444331, 10712613].
SHMT1 catalyses a step that precedes the step catalysed by AGXT [PMID 6783036, 8505317]; AMT, AOC2, AOC3, DAO, DLD, MAOA, MAOB.
SRR catalyses a step that precedes the step catalysed by AGXT, CBS, PSPH.
S-Adenosyl-L-methionine is consumed under control of GAMT, GNMT.
Each of L-Tetrahydro-folic acid, (6R)-5,10-methylenetetrahydrofolic acid is consumed under control of AMT, SHMT1.
Each of L-2-Amino-acetoacetate, acetyl-CoA is consumed under control of GCAT.
3-Phospho-hydroxy-pyruvic acid is consumed under control of PHGDH, PSAT1.
acceptor is consumed under control of CHDH [PMID 23906661].
coenzyme A is consumed under control of ALAS1, ALAS2, GCAT.
choline is consumed under control of CHDH [PMID 12951056, 14429690, 15321791, 23906661].
Each of succinyl-CoA, 5-aminolevulinic acid is consumed under control of ALAS1, ALAS2.
glycine is consumed under control of AGXT, DAO, PIPOX, SARDH; ALAS1, ALAS2 [PMID 2263504]; GATM [PMID 8547310]; GCAT [PMID 2263504, 10712613]; GNMT [PMID 10843803, 11810299].
sarcosine is consumed under control of GNMT; PIPOX [PMID 10444331, 10642506]; SARDH [PMID 10444331].
betaine aldehyde is consumed under control of ALDH7A1 [PMID 20207735].
Each of L-ornithine, L-arginine is consumed under control of GATM.
O-phospho-L-serine is consumed under control of PSAT1; PSPH [PMID 9188776, 9573387].
Each of L-glutamic acid, 2-oxoglutaric acid is consumed under control of AGXT, PSAT1.
ammonia is consumed under control of AGXT, AMT, DAO, SHMT1.
Each of hydrogen sulfide, L-homocysteine is consumed under control of CBS.
dihydrolipoylprotein is consumed under control of AMT, DLD [PMID 15355973]; SHMT1.
hydrogen peroxide is consumed under control of AGXT, DAO, PIPOX, SARDH.
guanidinoacetic acid is consumed under control of GAMT [PMID 2001229, 8651275]; GATM [PMID 8547310].
D-serine is consumed under control of SRR [PMID 11054547, 12393813, 15536068, 20106978, 24795622].
S-adenosyl-L-homocysteine is consumed under control of GAMT [PMID 2001229]; GNMT.
formaldehyde is consumed under control of PIPOX, SARDH.
S(8)-aminomethyldihydrolipoylprotein is consumed under control of AMT [PMID 15355973]; SHMT1.
glyoxylic acid is consumed under control of AGXT [PMID 1703535, 2363689, 3416563, 12899834, 15802217]; DAO.
creatine is consumed under control of GAMT [PMID 2001229].
L-alanine is consumed under control of AGXT [PMID 1703535, 9038835, 9783918].
L-serine is consumed under control of AGXT [PMID 9783918, 10960483]; CBS, PSPH, SRR.
L-cystathionine is consumed under control of CBS; CTH [PMID 10212249, 10727430, 15189131, 19261609].
3-phospho-D-glyceric acid is consumed under control of PHGDH.
aminoacetone is consumed under control of AOC2, AOC3, MAOA, MAOB.
Each of 3-hydroxypyruvic acid, pyruvic acid is consumed under control of AGXT.
alpha-amino acid is consumed under control of CTH.
S-Adenosyl-L-methionine is used to produce S-adenosyl-L-homocysteine, creatine, sarcosine.
L-Tetrahydro-folic acid is used to produce (6R)-5,10-methylenetetrahydrofolic acid, ammonia, dihydrolipoylprotein.
L-2-Amino-acetoacetate is used to produce acetyl-CoA, glycine.
3-Phospho-hydroxy-pyruvic acid is used to produce 2-oxoglutaric acid, 3-phospho-D-glyceric acid, O-phospho-L-serine.
acceptor is used to produce betaine aldehyde; hydrogen donor [PMID 423207, 1976062, 8301571, 14004224, 14257634, 15734728].
coenzyme A is used to produce acetyl-CoA, glycine, succinyl-CoA.
acetyl-CoA is used to produce L-2-Amino-acetoacetate, coenzyme A.
choline is used to produce betaine aldehyde [PMID 12951056, 14429690, 15321791]; hydrogen donor [PMID 12951056, 14429690].
succinyl-CoA is used to produce 5-aminolevulinic acid, coenzyme A.
glycine is used to produce L-2-Amino-acetoacetate, L-glutamic acid, L-ornithine, ammonia, coenzyme A, glyoxylic acid; S-adenosyl-L-homocysteine, sarcosine [PMID 10843803, 11810299]; hydrogen peroxide [PMID 9038835]; guanidinoacetic acid [PMID 8547310]; L-serine [PMID 8505317, 8611185, 9038835]; 5-aminolevulinic acid [PMID 2263504].
sarcosine is used to produce S-Adenosyl-L-methionine; glycine [PMID 10444331, 10642506]; formaldehyde, hydrogen peroxide [PMID 10642506].
betaine aldehyde is used to produce glycine betaine [PMID 7646513, 10505788, 15321791, 20207735].
L-ornithine is used to produce L-arginine, glycine.
O-phospho-L-serine is used to produce 3-Phospho-hydroxy-pyruvic acid, L-glutamic acid; L-serine [PMID 9188776, 9573387].
L-glutamic acid is used to produce 2-oxoglutaric acid, O-phospho-L-serine, glycine.
ammonia is used to produce L-Tetrahydro-folic acid, S(8)-aminomethyldihydrolipoylprotein, glycine.
hydrogen sulfide is used to produce L-cysteine.
dihydrolipoylprotein is used to produce L-Tetrahydro-folic acid, S(8)-aminomethyldihydrolipoylprotein; lipoylprotein [PMID 15355973].
hydrogen peroxide is used to produce glycine, sarcosine.
guanidinoacetic acid is used to produce glycine [PMID 8547310]; L-arginine; S-adenosyl-L-homocysteine, creatine [PMID 2001229].
L-arginine is used to produce L-ornithine, guanidinoacetic acid.
D-serine is used to produce L-serine.
S-adenosyl-L-homocysteine is used to produce S-Adenosyl-L-methionine, glycine; guanidinoacetic acid [PMID 2001229].
formaldehyde is used to produce sarcosine.
S(8)-aminomethyldihydrolipoylprotein is used to produce (6R)-5,10-methylenetetrahydrofolic acid, ammonia; dihydrolipoylprotein [PMID 15355973].
glyoxylic acid is used to produce 2-oxoglutaric acid, 3-hydroxypyruvic acid, glycine.
creatine is used to produce S-Adenosyl-L-methionine; guanidinoacetic acid [PMID 2001229].
L-alanine is used to produce L-serine, pyruvic acid.
L-serine is used to produce glycine [PMID 8505317, 8611185, 9038835]; 3-hydroxypyruvic acid, D-serine, O-phospho-L-serine; L-alanine [PMID 6469715, 9783918, 10347152, 10960483]; L-cystathionine [PMID 681363, 9790750]; L-cysteine [PMID 681363].
L-cystathionine is used to produce 2-oxobutanoic acid, ammonia [PMID 10212249, 19261609]; L-homocysteine, L-serine; L-cysteine [PMID 10727430, 15189131].
5-aminolevulinic acid is used to produce glycine, succinyl-CoA.
L-homocysteine is used to produce L-cystathionine [PMID 681363, 9790750].
3-phospho-D-glyceric acid is used to produce 3-Phospho-hydroxy-pyruvic acid.
aminoacetone is used to produce ammonia, hydrogen peroxide, methylglyoxal.
(6R)-5,10-methylenetetrahydrofolic acid is used to produce L-Tetrahydro-folic acid, S(8)-aminomethyldihydrolipoylprotein.
3-hydroxypyruvic acid is used to produce L-serine, glyoxylic acid, pyruvic acid.
2-oxoglutaric acid is used to produce 3-Phospho-hydroxy-pyruvic acid, L-glutamic acid, glyoxylic acid.
pyruvic acid is used to produce 3-hydroxypyruvic acid, L-alanine.
alpha-amino acid is used to produce 2-oxobutanoic acid, L-cysteine, ammonia.
AGXT controls production of glycine [PMID 1703535, 9038835, 9783918]; 2-oxoglutaric acid, 3-hydroxypyruvic acid, L-glutamic acid, L-serine, ammonia, glyoxylic acid, hydrogen peroxide, pyruvic acid; L-alanine [PMID 9783918, 10960483].
Each of ALAS1, ALAS2 controls production of coenzyme A, glycine, succinyl-CoA; 5-aminolevulinic acid [PMID 2263504].
ALDH7A1 controls production of glycine betaine [PMID 20207735].
AMT controls production of (6R)-5,10-methylenetetrahydrofolic acid, L-Tetrahydro-folic acid; ammonia [PMID 6469978]; S(8)-aminomethyldihydrolipoylprotein, dihydrolipoylprotein [PMID 15355973].
AOC2 controls production of ammonia [PMID 17400359, 19588076]; hydrogen peroxide [PMID 4156831, 8255365, 8920635, 9653080, 9924972, 10389141 and 7 more]; methylglyoxal.
AOC3 controls production of ammonia [PMID 9653080, 16081681, 17400359, 19588076]; hydrogen peroxide [PMID 2051998, 3111885, 4156831, 7040832, 8255365, 8920635 and 19 more]; methylglyoxal [PMID 10328770, 12878330].
CBS controls production of L-cysteine, L-homocysteine, L-serine; L-cystathionine [PMID 10052942, 11524006].
CHDH controls production of betaine aldehyde [PMID 12951056, 14429690, 15321791, 23906661]; hydrogen donor [PMID 12951056, 14429690, 23906661].
CTH controls production of ammonia [PMID 6456763, 10212249, 11578145, 16037612, 16444005, 17451884 and 2 more]; L-cysteine [PMID 10727430, 15189131]; 2-oxobutanoic acid [PMID 6456763, 10212249, 11578145, 16037612, 16444005, 19261609].
DAO controls production of ammonia, glycine; hydrogen peroxide [PMID 8103425, 9153402, 16141519, 16616139, 17088322]; glyoxylic acid [PMID 16616139, 17088322].
DLD controls production of lipoylprotein [PMID 15355973].
GAMT controls production of S-Adenosyl-L-methionine; S-adenosyl-L-homocysteine, creatine, guanidinoacetic acid [PMID 2001229].
GATM controls production of glycine [PMID 8547310]; L-arginine, L-ornithine; guanidinoacetic acid [PMID 8547310, 9148748, 9218780, 11555793].
GCAT controls production of L-2-Amino-acetoacetate, acetyl-CoA, coenzyme A; glycine [PMID 10712613].
GNMT controls production of S-Adenosyl-L-methionine, glycine; S-adenosyl-L-homocysteine, sarcosine [PMID 10843803, 11810299].
MAOA controls production of ammonia [PMID 4398930, 6408492, 8211186, 8515683]; hydrogen peroxide [PMID 2764901, 3996536, 4156831, 4398930, 6408492, 8211186 and 12 more]; methylglyoxal.
MAOB controls production of ammonia [PMID 4016087, 6788990]; hydrogen peroxide [PMID 3996536, 4016087, 4156831, 6788990, 8255365, 8920635 and 9 more]; methylglyoxal.
PHGDH controls production of 3-Phospho-hydroxy-pyruvic acid, 3-phospho-D-glyceric acid.
PIPOX controls production of glycine [PMID 10444331, 10642506]; sarcosine; hydrogen peroxide [PMID 10642506, 10772957, 24043460]; formaldehyde [PMID 10642506].
PSAT1 controls production of 2-oxoglutaric acid, 3-Phospho-hydroxy-pyruvic acid, L-glutamic acid; O-phospho-L-serine [PMID 12633500].
PSPH controls production of O-phospho-L-serine; L-serine [PMID 9188776, 9573387].
SARDH controls production of glycine [PMID 10444331]; hydrogen peroxide, sarcosine; formaldehyde [PMID 10444331, 22825317].
SHMT1 controls production of (6R)-5,10-methylenetetrahydrofolic acid, L-Tetrahydro-folic acid, S(8)-aminomethyldihydrolipoylprotein, ammonia, dihydrolipoylprotein.
SRR controls production of D-serine [PMID 11054547, 12393813, 15193426, 15536068, 20106978, 24795622]; L-serine.
S-Adenosyl-L-methionine reacts with glycine, guanidinoacetic acid.
L-Tetrahydro-folic acid reacts with S(8)-aminomethyldihydrolipoylprotein.
L-2-Amino-acetoacetate reacts with coenzyme A.
3-Phospho-hydroxy-pyruvic acid reacts with L-glutamic acid.
acceptor reacts with choline.
coenzyme A reacts with 5-aminolevulinic acid, carbon dioxide.
Each of acetyl-CoA, succinyl-CoA reacts with glycine.
glycine reacts with 2-oxoglutaric acid, 3-hydroxypyruvic acid, L-arginine, formaldehyde, hydrogen peroxide.
sarcosine reacts with S-adenosyl-L-homocysteine.
L-ornithine reacts with guanidinoacetic acid.
O-phospho-L-serine reacts with 2-oxoglutaric acid.
L-glutamic acid reacts with glyoxylic acid.
ammonia reacts with (6R)-5,10-methylenetetrahydrofolic acid, dihydrolipoylprotein, glyoxylic acid, hydrogen peroxide.
Each of hydrogen sulfide, glyoxylic acid reacts with L-serine.
dihydrolipoylprotein reacts with (6R)-5,10-methylenetetrahydrofolic acid.
hydrogen peroxide reacts with formaldehyde, glyoxylic acid.
carbon dioxide reacts with 5-aminolevulinic acid [PMID 7592562].
S-adenosyl-L-homocysteine reacts with creatine [PMID 2001229].
L-alanine reacts with 3-hydroxypyruvic acid.
L-serine reacts with L-homocysteine [PMID 681363, 9790750]; phosphoric acid, pyruvic acid.
L-cystathionine reacts with alpha-amino acid.

Genes (25): AGXT, ALAS1, ALAS2, ALDH7A1, AMT, AOC2, AOC3, CBS, CHDH, CTH, DAO, DLD, GAMT, GATM, GCAT, GNMT, MAOA, MAOB, PHGDH, PIPOX, PSAT1, PSPH, SARDH, SHMT1, SRR
Small molecules (47): (6R)-5,10-methylenetetrahydrofolic acid; 2-oxobutanoic acid; 2-oxoglutaric acid; 3-Phospho-hydroxy-pyruvic acid; 3-hydroxypyruvic acid; 3-phospho-D-glyceric acid; 5-aminolevulinic acid; D-serine; L-2-Amino-acetoacetate; L-Tetrahydro-folic acid; L-alanine; L-arginine; L-cystathionine; L-cysteine; L-glutamic acid; L-homocysteine; L-ornithine; L-serine; O-phospho-L-serine; S(8)-aminomethyldihydrolipoylprotein; S-Adenosyl-L-methionine; S-adenosyl-L-homocysteine; acceptor; acetyl-CoA; alpha-amino acid; aminoacetone; ammonia; betaine aldehyde; carbon dioxide; choline; coenzyme A; creatine; dihydrolipoylprotein; formaldehyde; glycine; glycine betaine; glyoxylic acid; guanidinoacetic acid; hydrogen donor; hydrogen peroxide; hydrogen sulfide; lipoylprotein; methylglyoxal; phosphoric acid; pyruvic acid; sarcosine; succinyl-CoA

Pathway: Glycine, serine and threonine metabolism
Linked maps: Alanine, aspartate and glutamate metabolism; Aminoacyl-tRNA biosynthesis; Cyanoamino acid metabolism; Cysteine and methionine metabolism; Glycerophospholipid metabolism; Glyoxylate and dicarboxylate metabolism; Methane metabolism; Porphyrin and chlorophyll metabolism; Pyruvate metabolism; Sphingolipid metabolism; Sulfur metabolism